Curated chemical-gene interactions, Comparative Toxicogenomics Database
Organism: Homo sapiens

The compound binds to protein:
- ALDH4A1, APEX1, CCS, GPX4, KEAP1, NQO2, SIRT3, UQCRFS1 (PMID 37487865)
- SHBG (PMID 25349334)

The compound results in increased expression of protein:
- HMOX1, NFE2L2, NQO1, SIRT6 (PMID 31153982)
- DDIT3, HSPA5, TP53 (PMID 37487865)
- BAX, CYCS (PMID 22142698)

The compound results in decreased activity of protein:
- CYP1A2, CYP2C19, CYP2C9 (PMID 29753067)
- CYP1A1, CYP1B1 (PMID 10781868)
- CAT (PMID 22142698)
- CYP19A1 (PMID 10403137)

The compound results in decreased expression of mRNA:
- ADIPOQ, FABP4, LPL, PPARG, RETN, TNF (PMID 25345581)

The compound results in decreased expression of protein:
- CEBPA, PPARG (PMID 25345581)
- BCL2 (PMID 22142698)
- NOX4 (PMID 31153982)
- PDCD6IP (PMID 37487865)

The compound results in increased expression of mRNA:
- BAX, CDKN1A (PMID 25345581)
- UTRN (PMID 22028826)

The compound results in decreased expression of:
- CCND1, CDK2, CDK4 (PMID 17927510)

The compound affects the expression of protein:
- BAX, BCL2 (PMID 15975156)

The compound analog results in increased expression of protein:
- BAX, CYCS (PMID 22142698)

The compound results in increased expression of:
- CDKN1A, CDKN1B (PMID 17927510)

The compound analog results in decreased expression of protein:
- BCL2 (PMID 22142698)

The compound affects the cleavage of protein:
- CASP3 (PMID 15975156)

The compound metabolite results in increased expression of protein modified form:
- CASP3 (PMID 22142698)

The compound results in increased cleavage of protein:
- CASP3 (PMID 37487865)

The compound results in increased expression of protein modified form:
- CASP3 (PMID 22142698)

The compound analog results in decreased activity of protein:
- CAT (PMID 22142698)

The compound results in increased activity of protein:
- NR1I2 (PMID 25455453)

Interactions in context:
- the compound inhibits the reaction [ABCC1 protein results in decreased susceptibility to Etoposide] (PMID 16156793)
- the compound inhibits the reaction [ABCC1 protein results in increased export of S-(2,4-dinitrophenyl)glutathione] (PMID 16156793)
- the compound promotes the reaction [ABCC1 protein results in increased hydrolysis of Adenosine Triphosphate] (PMID 16156793)
- the compound inhibits the reaction [ABCC4 protein results in decreased susceptibility to Thioguanine] (PMID 16156793)
- the compound inhibits the reaction [ABCC4 protein results in increased export of Cyclic GMP] (PMID 16156793)
- the compound promotes the reaction [ABCC4 protein results in increased hydrolysis of Adenosine Triphosphate] (PMID 16156793)
- the compound inhibits the reaction [ABCC5 protein results in decreased susceptibility to Thioguanine] (PMID 16156793)
- the compound inhibits the reaction [ABCC5 protein results in increased export of 2',7'-bis(carboxyethyl)-5(6)-carboxyfluorescein] (PMID 16156793)
- [2-Hydroxypropyl-beta-cyclodextrin co-treated with the compound] inhibits the reaction [Benzo(a)pyrene results in increased expression of AHR protein] (PMID 21720915)
- [Cisplatin co-treated with the compound] results in decreased expression of BAX protein (PMID 31153982)
- the compound promotes the reaction [Cisplatin results in increased expression of BCL2 protein] (PMID 31153982)
- Acetylcysteine inhibits the reaction [the compound results in increased cleavage of CASP3 protein] (PMID 37487865)
- the compound inhibits the reaction [Cisplatin results in increased cleavage of CASP3 protein] (PMID 31153982)
- the compound inhibits the reaction [Lipopolysaccharides results in increased expression of CCL2 protein] (PMID 24707119)
- the compound inhibits the reaction [Lipopolysaccharides results in increased expression of CCL5 protein] (PMID 24707119)
- the compound promotes the reaction [CDK4 protein binds to CDKN1A protein] (PMID 17927510)
- the compound inhibits the reaction [Lipopolysaccharides results in increased expression of CSF3 protein] (PMID 24707119)
- [2-Hydroxypropyl-beta-cyclodextrin co-treated with the compound] inhibits the reaction [Benzo(a)pyrene results in increased expression of CYP1A1 protein] (PMID 21720915)
- Acetylcysteine inhibits the reaction [the compound results in increased expression of DDIT3 protein] (PMID 37487865)
- [Cisplatin co-treated with the compound] results in increased expression of HMOX1 protein (PMID 31153982)
- Acetylcysteine inhibits the reaction [the compound results in increased expression of HSPA5 protein] (PMID 37487865)
- the compound inhibits the reaction [Lipopolysaccharides results in increased expression of IFNG protein] (PMID 24707119)
- the compound inhibits the reaction [Lipopolysaccharides results in increased expression of IL1A protein] (PMID 24707119)
- the compound inhibits the reaction [Lipopolysaccharides results in increased expression of IL1B protein] (PMID 24707119)
- the compound inhibits the reaction [Lipopolysaccharides results in increased expression of IL6 protein] (PMID 24707119)
- the compound inhibits the reaction [Cisplatin results in increased phosphorylation of MAPK1 protein] (PMID 31153982)
- the compound inhibits the reaction [Cisplatin results in increased phosphorylation of MAPK3 protein] (PMID 31153982)
- [Cisplatin co-treated with the compound] results in decreased phosphorylation of MAPK8 protein (PMID 31153982)
- [Cisplatin co-treated with the compound] results in increased expression of NFE2L2 protein (PMID 31153982)
- the compound inhibits the reaction [Cisplatin results in increased expression of NOX4 protein] (PMID 31153982)
- [Cisplatin co-treated with the compound] results in increased expression of NQO1 protein (PMID 31153982)
- Acetylcysteine inhibits the reaction [the compound results in decreased expression of PDCD6IP protein] (PMID 37487865)
- [Cisplatin co-treated with the compound] results in increased expression of SIRT6 protein (PMID 31153982)
- Acetylcysteine inhibits the reaction [the compound results in increased expression of TP53 protein] (PMID 37487865)
- the compound inhibits the reaction [Hydrogen Peroxide results in increased phosphorylation of and results in increased activity of TP53 protein] (PMID 15795422)

Effects on cell and tissue processes:
- the compound inhibits the reaction [Cisplatin results in increased apoptotic process], in Kidney Tubules, Proximal, Epithelial Cells, Cell Line (PMID 31153982)
- the compound results in decreased cell cycle, in Breast, Cell Line, Tumor (PMID 17927510)
- the compound results in decreased cell population proliferation, in Breast, Cell Line, Tumor (PMID 17927510)
- the compound results in increased negative regulation of cell cycle G2/M phase transition, in MDA-MB-231 Cells (PMID 37487865)
- Acetylcysteine inhibits the reaction [the compound results in increased positive regulation of apoptotic process], in MCF-7 Cells, MDA-MB-231 Cells (PMID 37487865)
- the compound results in increased positive regulation of apoptotic process, in Adipocytes, Stem Cells, Cell Line, Transformed (PMID 25345581)
- the compound results in increased positive regulation of apoptotic process, in MCF-7 Cells, MDA-MB-231 Cells (PMID 37487865)
- [the compound results in increased positive regulation of reactive oxygen species biosynthetic process] which results in increased positive regulation of apoptotic process, in MCF-7 Cells, MDA-MB-231 Cells (PMID 37487865)
- [the compound results in increased positive regulation of reactive oxygen species biosynthetic process] which results in increased positive regulation of apoptotic process, in Breast, Epithelial Cells, Cell Line (PMID 37487865)
- the compound results in increased positive regulation of cell death, in Bone Marrow, Stem Cells, Cell Line, Transformed (PMID 25345581)
- the compound results in decreased positive regulation of fat cell differentiation, in Adipocytes, Stem Cells, Cell Line, Transformed (PMID 25345581)
- the compound results in increased positive regulation of lipid catabolic process, in Adipocytes, Stem Cells, Cell Line, Transformed (PMID 25345581)
- Acetylcysteine inhibits the reaction [the compound results in increased positive regulation of programmed cell death], in Breast, Epithelial Cells, Cell Line (PMID 37487865)
- the compound results in increased positive regulation of programmed cell death, in MCF-7 Cells, MDA-MB-231 Cells (PMID 37487865)
- the compound results in increased positive regulation of programmed cell death, in Breast, Epithelial Cells, Cell Line (PMID 37487865)
- [the compound results in increased positive regulation of reactive oxygen species biosynthetic process] which results in increased positive regulation of programmed cell death, in MCF-7 Cells, MDA-MB-231 Cells (PMID 37487865)
- [the compound results in increased positive regulation of reactive oxygen species biosynthetic process] which results in increased positive regulation of programmed cell death, in Breast, Epithelial Cells (PMID 37487865)
- Acetylcysteine affects the reaction [the compound results in increased positive regulation of reactive oxygen species biosynthetic process], in Breast, Epithelial Cells, Cell Line (PMID 37487865)
- Acetylcysteine inhibits the reaction [the compound results in increased positive regulation of reactive oxygen species biosynthetic process], in MCF-7 Cells, MDA-MB-231 Cells (PMID 37487865)
- the compound results in increased positive regulation of reactive oxygen species biosynthetic process, in MCF-7 Cells, MDA-MB-231 Cells (PMID 37487865)
- the compound results in increased positive regulation of reactive oxygen species biosynthetic process, in Breast, Epithelial Cells, Cell Line (PMID 37487865)
- the compound inhibits the reaction [Cisplatin results in increased reactive oxygen species biosynthetic process], in Kidney Tubules, Proximal, Epithelial Cells, Cell Line (PMID 31153982)

Compound: hesperetin (MeSH C013015)
